# The Endoplasmic Reticulum Fusion GTPase, Atlastin (Atlastin) Family (TC 1.N.5)

Transporter Classification Database family. Class 1: Channels/Pores; subclass 1.N: .

The Endoplasmic Reticulum (ER) Fusion GTPase, Atlastin (Atlastin) Family

Shape changes and topological remodeling of membranes are essential for the identity of organelles and membrane trafficking. Although all cellular membranes have common features, membranes of different organelles create unique environments that support specialized biological functions. The endoplasmic reticulum (ER) is a prime example of this specialization, as its lipid bilayer forms an interconnected system of cisternae, vesicles, and tubules, providing a highly compartmentalized structure for a multitude of biochemical processes. A variety of peripheral and integral membrane proteins that facilitate membrane curvature generation, fission, and/or fusion have been identified. Among these, the dynamin-related proteins (DRPs) have emerged as key players. McNew et al. 2013 reviewed advances in the functional and molecular understanding of fusion DRPs, exemplified by atlastin, an ER-resident DRP that controls ER structure, function, and signaling.

The endoplasmic reticulum (ER) membrane forms an elaborate network of tubules and sheets that is continuously remodeled. This dynamic behavior requires membrane fusion that is mediated by dynamin-like GTPases: the atlastins in metazoans and Sey1p and related proteins in yeast and plants. Crystal structures of the cytosolic domains of these membrane proteins and biochemical experiments allow them to be integrated into a model that explains many aspects of the molecular mechanism by which these membrane-bound GTPases mediate membrane fusion (Hu and Rapoport 2016).

The tubular network of the endoplasmic reticulum (ER) is formed by connecting ER tubules through three-way junctions. Two classes of the conserved ER membrane proteins, atlastins and lunapark, have been shown to reside at the three-way junctions so far and be involved in the generation and stabilization of the three-way junctions. Wisesa et al. 2019 reported TMCC3 (transmembrane and coiled-coil domain family 3), a member of the TEX28 family, as another ER membrane protein that resides at the three-way junctions in mammalian cells. When the TEX28 family members were transfected into U2OS cells, TMCC3 specifically localized at the three-way junctions in the peripheral ER. TMCC3 bound to atlastins through the C-terminal transmembrane domains of TMCC3. A TMCC3 mutant lacking the N-terminal coiled-coil domain abolished localization to the three-way junctions, suggesting that TMCC3 localized independently of binding to atlastins. TMCC3 knockdown caused a decrease in the number of three-way junctions and expansion of ER sheets, leading to a reduction of the tubular ER network. The TMCC3 knockdown phenotype was partially rescued by the overexpression of atlastin-2, suggesting that TMCC3 knockdown would decrease the activity of atlastins. Thus, TMCC3 localizes at the three-way junctions for the proper tubular ER network (Wisesa et al. 2019).

There are 18 TaATLas from wheat (Triticum aestivum), and they are regulated by light, hormones, and stress signals (Chen et al. 2024). Functional assays revealed that TaATLa6 transports glutamine (Gln), glutamate (Glu), and aspartate (Asp) in yeast. In contrast, TaATLa4 specifically transports Gln and Asp. Furthermore, TaATLas exhibits diverse gene expression patterns, with TaATLa4-7D enhancing yeast heat tolerance in a heterologous expression system, indicating its potential role in adapting to environmental stress by regulating amino acid transport and distribution. This study sheds light on the functional roles of TaATLa genes, with implications for improving nitrogen use in wheat and other crop species (Chen et al. 2024).